Terpenoid biosynthesis in Barbarea vulgaris (Yellow rocket) (Erysimum barbarea)

Class: Secondary metabolite biosynthesis

Member: Beta-amyrin synthase 1, gene LUP5, UniProt A0A0U2U4F3, EC 5.4.99.39
  (S)-2,3-epoxysqualene => beta-amyrin [RHEA:31007] PMID:26333142, PMID:29603041
  Evidence for the pathway: curator inference
